Signal transduction pathway of induced systemic resistance stimulated by B
Bacillus velezensis: A Valuable Member of Bioactive Molecules within Plant Microbiomes. Muhammad Fazle Rabbee, et al. Molecules. 2019 Mar;24(6):1046. PMC6470737, F4

Signal transduction pathway of induced systemic resistance stimulated by B. velezensis. NPR1: non-expressor of PR1; JA/ET: the jasmonic acid/ethylene signaling pathways; SA: Salicylic Acid.
